Reaction: NAD+ + D-Mannose <-> NADH + H+ + D-Aldonolactone (SABIO-RK)

Pseudomonas reinekei: aldose 1-dehydrogenase (EC 1.1.1.121). Source: D-Fucose metabolism in a pseudomonad. I. Oxidation of D-fucose to D-fucono- -lactone by a D-aldohexose dehydrogenase (PMID 4335867).
  - D-Mannose + NAD+ => NADH + D-Aldonolactone; rate law Michaelis-Menten; pH 8.1, 25 °C; concentration(NAD+) 0.002 M, Km(D-Mannose) 0.0045 M